Butyrates
Cricetulus griseus, Comparative Toxicogenomics Database, MeSH D002087

Butyrates results in increased expression of protein:
- PRKCB, PRKD1 (PMID 15471852)
